Automatic matches of the figure's words to Homo sapiens gene names (unchecked): BCR, SYK, BTK, MTOR

Caption: Mechanisms of ITP medications. Fostamatinib impairs Syk-mediated phagocytosis of platelets. Rilzabrutinib and orelabrutinib block FcγR signaling pathway transduction by inhibiting BTK. PRTX-100, Fc receptor-targeting biologics, rozrolimupab and anti-CD44 inhibit macrophage phagocytosis by blocking IgG binding to Fc receptors. Oseltamivir inhibits glycoprotein-induced desialylation, protecting platelets from clearance by hepatocyte Ashwell-Morell receptors. Sirolimus acts on mTOR on megakaryocytes to regulate autophagy. Decitabine not only promotes megakaryocyte maturation but also regulates Treg cells and CTLs. Enhancement of the PD-1/PD-L1 signaling pathway could restore the balance of Th cells. Chidamide increases the immunosuppressive functions of Treg cells and inhibits macrophage phagocytosis. Mesenchymal stem cells could upregulate Treg cells. Bortezomib stimulates apoptosis in LLPCs and short-lived plasma cells, thus decreasing antiplatelet antibodies. In the context of depleting B cells, adding Belimumab to block BAFF can reduce the number of splenic plasma cells. Atorvastatin improves endothelial progenitor cells function to promote megakaryopoietic production.
Paper: Current therapeutic strategies and perspectives in refractory ITP: What have we learned recently?. Yue Lv, et al. Front Immunol. 2022;13:953716. PMC9393521, F1
Pathway figure: Current therapeutic strategies and perspectives in refractory ITP: What have we learned recently?
